Reaction: ATP:protein phosphotransferase
KEGG reaction R00162
Also called: ATP:protein phosphotransferase (Ca2+/calmodulin-dependent)

Equation
ATP + Protein <=> ADP + Phosphoprotein

Compounds
* ATP (C00002, C10H16N5O13P3)
* ADP (C00008, C10H15N5O10P2)
* Protein (C00017, C2H4NO2R(C2H2NOR)n)
* Phosphoprotein (C00562)

Substrate-product pairs
* ATP / ADP (RC00002)

Enzymes
* non-specific serine/threonine protein kinase (EC 2.7.11.1)
* IkappaB kinase (EC 2.7.11.10)
* cAMP-dependent protein kinase (EC 2.7.11.11)
* cGMP-dependent protein kinase (EC 2.7.11.12)
* protein kinase C (EC 2.7.11.13)
* Ca2+/calmodulin-dependent protein kinase (EC 2.7.11.17)
* polo kinase (EC 2.7.11.21)
* cyclin-dependent kinase (EC 2.7.11.22)
* mitogen-activated protein kinase (EC 2.7.11.24)
* mitogen-activated protein kinase kinase kinase (EC 2.7.11.25)
* receptor protein serine/threonine kinase (EC 2.7.11.30)
* Fas-activated serine/threonine kinase (EC 2.7.11.8)
* Goodpasture-antigen-binding protein kinase (EC 2.7.11.9)
* dual-specificity kinase (EC 2.7.12.1)
* mitogen-activated protein kinase kinase (EC 2.7.12.2)

Comment
* general reaction

Cross-references
* RHEA: 17992 46611
